TPD52L2
Organism: Homo sapiens
Identifier: O43399
Protein name: Tumor protein D54

Regulation collected from pathway and interaction resources:
- AR (Androgen receptor) regulates transcription of TPD52L2 [HTRIdb; PMID 20610535]
- E2F4 (Transcription factor E2F4) regulates transcription of TPD52L2 [ARACNe-GTEx, HOCOMOCO, HTRIdb, JASPAR, PAZAR, DoRothEA confidence B; PMID 17531812]
- hsa-miR-122a;hsa-miR-122 targets the mRNA of TPD52L2 [miRTarBase; PMID 19296470]
- Binding partners, no direction known: TPD52 [HINT, HPRD, SPIKE; PMID 33961781, 9484778, 17145710]; TPD52L1 [HINT, HPRD, SPIKE; PMID 33961781, 9484778, 17145710]; TPD52L3 [HINT, HPRD, SPIKE; PMID 16631610, 33961781, 17145710]

Intercellular roles and location: intracellular
NetPath pathways: Thymic stromal lymphopoietin (TSLP)